melanoma;skin basal cell;skin squamous cell
Organism: Homo sapiens
Source: CancerGeneCensus, tumour types germline

Members (7):
1. DDB2, ERCC2, ERCC3, ERCC4, ERCC5, XPA, XPC